Organism: Schizosaccharomyces pombe 972h-

Components:
ntp1 (Cytosolic neutral trehalase, UniProt O42893)
tps1 (Alpha,alpha-trehalose-phosphate synthase [UDP-forming], UniProt P40387)
tpp1 (Trehalose-phosphatase, UniProt P78875)

EC: 3.2.1.28, 2.4.1.15, 3.1.3.12
Rhea reactions: RHEA:32675, RHEA:18889, RHEA:23420
Evidence: physical interaction evidence used in manual assertion (ECO:0000353); intact:EBI-26617006
References: PMID 12153582

Complex: Trehalose-6-phosphate synthase/phosphatase complex
Complex Portal accession: CPX-6423

Catalyzes the production of trehalose from glucose-6-phosphate and UDP-glucose in a two step process. The Tps1 subunit is a trehalose-6-phosphate synthase (TPS) and catalyses the production of alpha,alpha-trehalose 6-phosphate from UDP-glucose and D-glucose 6-phosphate. Tpp1 acts as a trehalose-6-phosphate phosphatase (TPP) to release trehalose as a final product. The role of ntp1 in the complex is unclear. Depending on the subunit stoichiometries it is either neutral or gives the complex neutral trehalase activity, converting trehalose to glucose.

Properties: The specific catalytic activity appear to depend on the relative stoichiometry of the subunits which may alter under different environmental conditions.

Gene Ontology: trehalase activity (GO:0015927); trehalose metabolic process (GO:0005991); alpha,alpha-trehalose-phosphate synthase complex (UDP-forming) (GO:0005946); alpha,alpha-trehalose-phosphate synthase (UDP-forming) activity (GO:0003825); trehalose-phosphatase activity (GO:0004805)